MNXR184682: reaction in the MetaNetX namespace

Reaction: an R-Hmp-MeVal-Phe-MePhe-Pro-alle-MeVal-Leu-MeVal-[acp] (MNXM148189) = aureobasidin A (MNXM735984) + ACP (MNXM740696)
Not balanced or not checked.
Compounds:
- an R-Hmp-MeVal-Phe-MePhe-Pro-alle-MeVal-Leu-MeVal-[acp] (MNXM148189; metacycM:CPD-17924), C74H117N11O19PS*2, charge -1, SMILES [*]N[C@@H](COP(=O)([O-])OCC(C)(C)[C@@H](O)C(=O)NCCC(=O)NCCSC(=O)[C@@H](N(C)C(=O)[C@H](CC(C)C)NC(=O)[C@H](C(C)C)N(C)C(=O)[C@@H](NC(=O)[C@@H]1CCCN1C(=O)[C@H](CC1=CC=CC=C1)N(C)C(=O)[C@H](CC1=CC=CC=C1)NC(=O)[C@H](C(C)C)N(C)C(=O)C(O)[C@@H](C)CC)[C@H](C)CC)C(C)(C)O)C([*])=O
- aureobasidin A (MNXM735984; metacycM:CPD-14755), C60H92N8O11, charge 0, SMILES CCC(C)[C@H]1OC(=O)[C@H](C(C)(C)O)N(C)C(=O)[C@H](CC(C)C)NC(=O)[C@H](C(C)C)N(C)C(=O)[C@H]([C@@H](C)CC)NC(=O)[C@@H]2CCCN2C(=O)[C@H](CC2=CC=CC=C2)N(C)C(=O)[C@H](CC2=CC=CC=C2)NC(=O)[C@H](C(C)C)N(C)C1=O
- ACP (MNXM740696; seedM:cpd11493)

The same reaction in each source database:
- ModelSEED rxn42575: CPD-17924 = ACP + R 106
